Zar1 stores maternal mRNAs in oocytes by mediating formation of a non-membrane bound organelle (Human)
Organism: Homo sapiens
Type: Gene Ontology causal activity model

Steps, upstream to downstream:
1. mRNA 3'-UTR binding, enabled by ZAR1 [PMID 31598710, PMID 36264786]
   occurs in: cytoplasm (part of primary oocyte) [PMID 20014101]
   part of: oocyte maturation [PMID 31598710]
   directly positively regulates (+) step 2 (ZAR1 molecular condensate scaffold activity)
2. molecular condensate scaffold activity, enabled by ZAR1 [PMID 36264786]
   occurs in: cytoplasm (part of primary oocyte) [PMID 36264786]
   part of: oocyte maturation (part of membraneless organelle assembly) [PMID 31598710]
   directly positively regulates (+) step 3 (ZAR1 RNA sequestering activity)
3. RNA sequestering activity, enabled by ZAR1 [PMID 36264786]
   occurs in: ribonucleoprotein granule (part of primary oocyte) [PMID 36264786]
   part of: oocyte maturation (part of mRNA stabilization (part of negative regulation of translation)) [PMID 36264786]

Gene products: ZAR1